N,N,N',N'-tetrakis(2-pyridylmethyl)ethylenediamine
Ovis aries, Comparative Toxicogenomics Database, MeSH C044387

N,N,N',N'-tetrakis(2-pyridylmethyl)ethylenediamine results in increased activity of protein:
- CASP3, CASP7 (PMID 21239534)

N,N,N',N'-tetrakis(2-pyridylmethyl)ethylenediamine results in increased expression of mRNA:
- SLC39A14 (PMID 21239534)

Interactions in context:
- Zinc inhibits the reaction [N,N,N',N'-tetrakis(2-pyridylmethyl)ethylenediamine results in increased activity of CASP3 protein] (PMID 21239534)
- Zinc inhibits the reaction [N,N,N',N'-tetrakis(2-pyridylmethyl)ethylenediamine results in increased activity of CASP7 protein] (PMID 21239534)
- zinc chloride inhibits the reaction [N,N,N',N'-tetrakis(2-pyridylmethyl)ethylenediamine results in increased expression of SLC39A14 mRNA] (PMID 21239534)
